GOLGA4 (Homo sapiens): relations recorded in PhosphoSitePlus

GOLGA4 has its phosphorylation controlled by CHEK1 [PMID 15302935, 18212344, 18669648, 18707149, 19362540, 19413330 and 46 more].